The ArpQ Holin (ArpQ Holin) Family (TC 1.E.15)

Transporter Classification Database family. Class 1: Channels/Pores; subclass 1.E: Holins.

See 1.E for a generalized description of Holins.